FAM105B: innate immunity interactions
Curated in InnateDB. Organism: Homo sapiens.

- FAM105B interacts with ELAVL1 (physical association; FAM105B rna). anti bait coimmunoprecipitation, epithelial cell, cervical cancer cell line, PMID 19322201
- RNF31 interacts with FAM105B (physical association). coimmunoprecipitation, epithelial cell, embryonic kidney cell line, PMID 24461064; affinity chromatography technology, PMID 23708998; affinity chromatography technology, PMID 24726327; affinity chromatography technology, PMID 24726323